iLJ478: Glycogene synthesis
Organism: Thermotoga maritima MSB8
2 reactions and 3 genes.

1. Glucose-1-phosphate adenylyltransferase, EC 2.7.7.27
   ATP + D-Glucose 1-phosphate + H+ => ADPglucose + Diphosphate  (cytosol)
   Genes: glgC [TM0240] or TM0239
   Rhea 12122, 12121; KEGG R00948; MetaNetX MNXR100243

2. Glycogen synthase (ADPGlc), EC 2.4.1.21
   ADPglucose => ADP + Glycogen + H+  (cytosol)
   Genes: TM0895
   MetaNetX MNXR100223

Genes: TM0895, glgC, TM0239